Organism: Homo sapiens
Source: UniProt tissue, tissue

Members (8):
- CSGALNACT1, IL27RA, LRRC17, MAP4K2, OLFML3, PIK3CD, SLIT2, SUGCT

Category: Other tissues examined